staurosporine aglycone
Anas platyrhynchos, Comparative Toxicogenomics Database, MeSH C049985

Interactions in context:
- staurosporine aglycone inhibits the reaction [8-((4-chlorophenyl)thio)cyclic-3',5'-AMP results in increased phosphorylation of FRMD4B protein] (PMID 2147426)
- staurosporine aglycone inhibits the reaction [Okadaic Acid results in increased phosphorylation of FRMD4B protein] (PMID 2147426)

Effects on cell and tissue processes:
- staurosporine aglycone inhibits the reaction [8-((4-chlorophenyl)thio)cyclic-3',5'-AMP results in increased cellular response to xenobiotic stimulus], in Erythrocytes, Cell Membrane (PMID 2147426)
- staurosporine aglycone inhibits the reaction [[8-((4-chlorophenyl)thio)cyclic-3',5'-AMP results in increased cellular response to xenobiotic stimulus] which results in increased activity of Bumetanide], in Erythrocytes, Cell Membrane (PMID 2147426)
- staurosporine aglycone inhibits the reaction [8-((4-chlorophenyl)thio)cyclic-3',5'-AMP results in increased positive regulation of ion transmembrane transporter activity], in Erythrocytes (PMID 2147426)
- staurosporine aglycone inhibits the reaction [[8-((4-chlorophenyl)thio)cyclic-3',5'-AMP results in increased positive regulation of ion transmembrane transporter activity] which results in increased uptake of Rubidium], in Erythrocytes (PMID 2147426)
- staurosporine aglycone inhibits the reaction [Okadaic Acid results in increased positive regulation of ion transmembrane transporter activity], in Erythrocytes (PMID 2147426)
- staurosporine aglycone inhibits the reaction [[Okadaic Acid results in increased positive regulation of ion transmembrane transporter activity] which results in increased uptake of Rubidium], in Erythrocytes (PMID 2147426)
- staurosporine aglycone inhibits the reaction [Sodium Fluoride results in increased positive regulation of ion transmembrane transporter activity], in Erythrocytes (PMID 2147426)
- staurosporine aglycone inhibits the reaction [[Sodium Fluoride results in increased positive regulation of ion transmembrane transporter activity] which results in increased uptake of Rubidium], in Erythrocytes (PMID 2147426)
